iJN678: Valine leucine and isoleucine biosynthesis
Organism: Synechocystis sp. PCC 6803
16 reactions and 13 genes.

- 3-Hydroxy-2-methylpropanoate + NAD+ -> H+ + (S)-Methylmalonate semialdehyde + NADH in the cytosol. 3-hydroxyisobutyrate dehydrogenase (EC 1.1.1.35), encoded by mmsB. MetaNetX MNXR100633.
- ATP + L-Isoleucine + TRNA(Ile) -> AMP + L-Isoleucyl-tRNA(Ile) + Diphosphate in the cytosol. Isoleucyl-tRNA synthetase (EC 6.1.1.5), encoded by ileS. KEGG R03656; MetaNetX MNXR100820.
- 3-Carboxy-2-hydroxy-4-methylpentanoate + NAD+ -> 3-Carboxy-4-methyl-2-oxopentanoate + H+ + NADH in the cytosol. 3-isopropylmalate dehydrogenase (EC 1.1.1.85), encoded by leuB. Rhea 10894, 10893; KEGG R04426; MetaNetX MNXR100878.
- 3-Carboxy-2-hydroxy-4-methylpentanoate <-> 2-Isopropylmaleate + H2O in the cytosol. 3-isopropylmalate dehydratase (EC 4.2.1.33), encoded by leuC and leuD. Rhea 10679, 10677; KEGG R04001; MetaNetX MNXR100827.
- 2-Isopropylmaleate + H2O <-> 3-Carboxy-3-hydroxy-4-methylpentanoate in the cytosol. 2-isopropylmalate hydratase (EC 4.2.1.33), encoded by leuC and leuD. Rhea 16293, 16295; KEGG R03968; MetaNetX MNXR100826.
- (S)-2-Acetolactate + H+ + NADPH -> (R)-2,3-Dihydroxy-3-methylbutanoate + NADP+ in the cytosol. Ketol-acid reductoisomerase (2,3-dihydroxy-3-methylbutanoate) (EC 1.1.1.86, 1.1.1.383), encoded by ilvC. Rhea 22070, 22068; KEGG R04439; MetaNetX MNXR97523.
- (R)-2,3-Dihydroxy-3-methylbutanoate -> 3-Methyl-2-oxobutanoate + H2O in the cytosol. Dihydroxy-acid dehydratase (2,3-dihydroxy-3-methylbutanoate) (EC 4.2.1.9), encoded by ilvD. Rhea 24810, 24811; KEGG R04441; MetaNetX MNXR97358.
- 2-Oxoglutarate + L-Valine <-> 3-Methyl-2-oxobutanoate + L-Glutamate in the cytosol. Valine transaminase (EC 2.6.1.42, 2.6.1.6), encoded by ilvE. Rhea 24813, 24816; KEGG R01214; MetaNetX MNXR96230.
- 2-Oxoglutarate + L-Isoleucine <-> (S)-3-Methyl-2-oxopentanoate + L-Glutamate in the cytosol. Isoleucine transaminase (EC 2.6.1.42), encoded by ilvE. Rhea 24803, 24802; KEGG R02199; MetaNetX MNXR96228.
- 4-Methyl-2-oxopentanoate + L-Glutamate -> 2-Oxoglutarate + L-Leucine in the cytosol. Leucine transaminase (irreversible) (EC 2.6.1.42, 2.6.1.6, 2.6.1.67), encoded by ilvE. Rhea 18323, 18324; KEGG R01090; MetaNetX MNXR96229.
- 2-Oxoglutarate + L-Leucine <-> 4-Methyl-2-oxopentanoate + L-Glutamate in the cytosol. Leucine transaminase (EC 2.6.1.42, 2.6.1.6, 2.6.1.67), encoded by ilvE. Rhea 18323, 18324; KEGG R01090; MetaNetX MNXR96229.
- ATP + L-Leucine + TRNA(Leu) -> AMP + L-Leucyl-tRNA(Leu) + Diphosphate in the cytosol. Leucyl-tRNA synthetase (EC 6.1.1.4), encoded by leuS. KEGG R03657; MetaNetX MNXR101053.
- ATP + TRNA(Val) + L-Valine -> AMP + Diphosphate + L-Valyl-tRNA(Val) in the cytosol. Valyl-tRNA synthetase (EC 6.1.1.9), encoded by valS. KEGG R03665; MetaNetX MNXR105186.
- 2-Oxobutanoate + H+ + Pyruvate -> (S)-2-Aceto-2-hydroxybutanoate + CO2 in the cytosol. 2-aceto-2-hydroxybutanoate synthase (EC 2.2.1.6), encoded by ilvB and ilvG and ilvN. Rhea 27657, 27655; KEGG R08648; MetaNetX MNXR95260.
- (S)-2-Aceto-2-hydroxybutanoate + H+ + NADPH -> (R)-2,3-Dihydroxy-3-methylpentanoate + NADP+ in the cytosol. Ketol-acid reductoisomerase (2-Acetolactate) (EC 1.1.1.86), encoded by ilvC. Rhea 13496, 13494; MetaNetX MNXR100902.
- (R)-2,3-Dihydroxy-3-methylpentanoate -> (S)-3-Methyl-2-oxopentanoate + H2O in the cytosol. Dihydroxy-acid dehydratase (2,3-dihydroxy-3-methylpentanoate) (EC 4.2.1.9), encoded by ilvD. Rhea 27694, 27696; KEGG R05070; MetaNetX MNXR97359.